Possible Homo sapiens genes, matched automatically to the figure's text: CCL16, MYLK, MYLK2, MYLK3, NOS3, ENO4, FLT4

Caption: Key molecular pathways in collecting lymphatic vessel contractile activity under physiological and obesity/metabolic syndrome conditions. In normal physiological conditions, lymphatic contraction is critical for lymph flow modulation and regulated by intracellular Ca2+ in LMCs, NO from LECs, LMC membrane potential, and LEC VEGFR3 signaling. Ca2+ homeostasis is critical for lymphatic pump regulation and SERCA2a mediates intracellular Ca2+ by up taking intracellular Ca2+ back to SR. Intracellular Ca2+ stimulates MLCK and induces MLC20 phosphorylation, a critical lymphatic contractile regulatory protein. Flow-mediated NO from eNOS is an important lusitropic mediator in lymphatic contraction. VEGFR3 signaling via LECs might be a critical molecular signal that controls lymphatic contractility by directly impacting LMCs or indirectly mediating eNOS. K+ permeability is critical for resting membrane potential regulation that governs lymphatic muscle excitability and contractile activity. KATP channels mediate lymphatic contractility by negatively regulating electrical excitability. In metabolic syndrome, SERCA2a expression and activity are diminished that disturbing intracellular Ca2+ homeostatic resulting impairs lymphatic phasic contractions. Elevated intracellular Ca2+ promotes MLC20 phosphorylation via MLCK. Metabolic syndrome diminishes NO bioavailability by impairing LECs PI3K/AKT pathway. Decreased NO contributes to constricted vessels and impairs lymphatic contraction and lymph flow. VEGFR3 signaling pathways might be diminished in obese LECs that reduces lymphatic contraction directly impacting LMCs or indirectly via NO mediation. KATP channels are hyperactivated results in hyperpolarization of LMCs. The hyperpolarization by active KATP channels inhibits action potential generation in LMCs resulting in lymphatic contractile dysfunction in obesity. Generated with BioRender.com (Toronto, ON, Canada).
Paper: Lymphatic Collecting Vessel: New Perspectives on Mechanisms of Contractile Regulation and Potential Lymphatic Contractile Pathways to Target in Obesity and Metabolic Diseases. Yang Lee, et al. Front Pharmacol. 2022;13:848088. PMC8959455, F1
Pathway figure: Lymphatic Collecting Vessel: New Perspectives on Mechanisms of Contractile Regulation and Potential Lymphatic Contractile Pathways to Target in Obesity and Metabolic Diseases
